Reaction: (S)-3-amino-2-methylpropanoate (MNXM732376) [side 1] = (S)-3-amino-2-methylpropanoate (MNXM732376) [side 2]
Mass and charge balanced. Transport between compartments.
Compounds:
- (S)-3-amino-2-methylpropanoate (MNXM732376; chebi:58655), C4H9NO2, charge 0, SMILES C[C@@H](C[NH3+])C(=O)[O-]

The same reaction in each source database:
- BiGG: L-3-Amino-isobutanoate [extracellular] = L-3-Amino-isobutanoate [cytosol]
- BiGG: L-3-Amino-isobutanoate [cytosol] = L-3-Amino-isobutanoate [mitochondrion]
- BiGG: L-3-Amino-isobutanoate [model boundary] = L-3-Amino-isobutanoate [extracellular]
- VMH: (S)-3-aminoisobutyric acid [mitochondrion] => (S)-3-aminoisobutyric acid [cytosol]
- VMH: (S)-3-aminoisobutyric acid [cytosol] => (S)-3-aminoisobutyric acid [extracellular]

Names: 3-amino-isobutyrate transport; 3-amino-isobutyrate transport, mitochondrial; L-3-Amino-isobutanoate exchange

Source identifiers: BiGG 3AIBt, BiGG 3AIBtm, BiGG EX_3aib_e, VMH 3AIBtmi, VMH HMR_8090
MetaNetX MNXR94853
